Pathway figure: Schematic diagram of molecular mechanisms of Shuangyu Tiaozhi Granule (STG) attenuates hypercholesterolemia in rat fed HC diet
Paper: Shuangyu Tiaozhi Granule Attenuates Hypercholesterolemia through the Reduction of Cholesterol Synthesis in Rat Fed a High Cholesterol Diet. Jingjing Shi, et al. Biomed Res Int. 2019;2019:4805926. PMC6415318, Figure 7
Automatic matches of the figure's words to Homo sapiens gene names (unchecked): HMGCR, LDLR, ACAT2, CYP7A1, ABCG5, ABCG8

Caption: Schematic diagram of molecular mechanisms of Shuangyu Tiaozhi Granule (STG) attenuates hypercholesterolemia in rat fed HC diet. STG reduces contents of plasma cholesterol through the inhibition of cholesterol synthesis pathway and promotion of hepatic cholesterol uptake. STG treatment downregulated HMGCR and SREBP-2 expression and increased LDLR levels, whereas circulating LDL-C was uptake from plasma. HMGCR, 3-hydrox-3-methylglutaryl-CoA reductase; LDLR, low-density lipoprotein receptor; SREBP-2, sterol regulatory element-binding protein-2; ACAT-2, acyl coenzyme A-cholesterol acyltransferase-2; CYP7A1, cholesterol 7-α-hydroxylase; ABCG5, ATP-binding cassette transporter G5; ABCG8, ATP-binding cassette transporter G8; (+) promotion, (-) inhibition, ↑ represents upregulation, ↓ represents downregulation.
